probable phenazine biosynthesis protein (phzA1, PA4210)

Organism: Pseudomonas aeruginosa PAO1
Location: Cytoplasmic
General function: antibiotic biosynthetic process, phenazine biosynthetic process

Reactions
2,3-dihydro-3-hydroxyanthranilate => phenazine-1-carboxylate
pyridoxamine 5'-phosphate + oxygen + H2O => ammonium + hydrogen peroxide + pyridoxal 5'-phosphate

Gene Ontology
Process: antibiotic biosynthetic process; phenazine biosynthetic process